Olfr684 (MGI:MGI:3030518)
Organism: Mus musculus
Type: Gene Ontology causal activity model

Annotated activities:
- Or56a4 acts causally upstream of or within sensory perception of smell [sequence alignment: PMID 14611657]
- Or56a4 acts causally upstream of or within G protein-coupled receptor signaling pathway [sequence alignment: PMID 14611657]
- Or56a4 has olfactory receptor activity [sequence alignment: PMID 14611657]
Other statements:
- Or56a4 (located in membrane) [sequence alignment: PMID 14611657]